PathWhiz transport with no transporter recorded (Mus musculus)

PS(20:4(5Z,8Z,11Z,14Z)/22:5(7Z,10Z,13Z,16Z,19Z)): Endoplasmic Reticulum Membrane => Mitochondrial Inner Membrane
PE(20:4(5Z,8Z,11Z,14Z)/22:5(7Z,10Z,13Z,16Z,19Z)): Endoplasmic Reticulum Membrane <=> Mitochondrial Inner Membrane
PS(20:4(5Z,8Z,11Z,14Z)/22:6(4Z,7Z,10Z,13Z,16Z,19Z)): Endoplasmic Reticulum Membrane => Mitochondrial Inner Membrane
PE(20:4(5Z,8Z,11Z,14Z)/22:6(4Z,7Z,10Z,13Z,16Z,19Z)): Endoplasmic Reticulum Membrane <=> Mitochondrial Inner Membrane
PS(20:4(5Z,8Z,11Z,14Z)/24:0): Endoplasmic Reticulum Membrane => Mitochondrial Inner Membrane
PE(20:4(5Z,8Z,11Z,14Z)/24:0): Endoplasmic Reticulum Membrane <=> Mitochondrial Inner Membrane
PS(20:4(5Z,8Z,11Z,14Z)/24:1(15Z)): Endoplasmic Reticulum Membrane => Mitochondrial Inner Membrane
PE(20:4(5Z,8Z,11Z,14Z)/24:1(15Z)): Endoplasmic Reticulum Membrane <=> Mitochondrial Inner Membrane
PS(20:4(8Z,11Z,14Z,17Z)/20:4(8Z,11Z,14Z,17Z)): Endoplasmic Reticulum Membrane => Mitochondrial Inner Membrane
PE(20:4(8Z,11Z,14Z,17Z)/20:4(8Z,11Z,14Z,17Z)): Endoplasmic Reticulum Membrane <=> Mitochondrial Inner Membrane
PS(20:4(8Z,11Z,14Z,17Z)/20:5(5Z,8Z,11Z,14Z,17Z)): Endoplasmic Reticulum Membrane => Mitochondrial Inner Membrane
PE(20:4(8Z,11Z,14Z,17Z)/20:5(5Z,8Z,11Z,14Z,17Z)): Endoplasmic Reticulum Membrane <=> Mitochondrial Inner Membrane
PS(20:4(8Z,11Z,14Z,17Z)/22:0): Endoplasmic Reticulum Membrane => Mitochondrial Inner Membrane
PE(20:4(8Z,11Z,14Z,17Z)/22:0): Endoplasmic Reticulum Membrane <=> Mitochondrial Inner Membrane
PS(20:4(8Z,11Z,14Z,17Z)/22:1(13Z)): Endoplasmic Reticulum Membrane => Mitochondrial Inner Membrane
PE(20:4(8Z,11Z,14Z,17Z)/22:1(13Z)): Endoplasmic Reticulum Membrane <=> Mitochondrial Inner Membrane
PS(20:4(8Z,11Z,14Z,17Z)/22:2(13Z,16Z)): Endoplasmic Reticulum Membrane => Mitochondrial Inner Membrane
PE(20:4(8Z,11Z,14Z,17Z)/22:2(13Z,16Z)): Endoplasmic Reticulum Membrane <=> Mitochondrial Inner Membrane
PS(20:4(8Z,11Z,14Z,17Z)/22:4(7Z,10Z,13Z,16Z)): Endoplasmic Reticulum Membrane => Mitochondrial Inner Membrane
PE(20:4(8Z,11Z,14Z,17Z)/22:4(7Z,10Z,13Z,16Z)): Endoplasmic Reticulum Membrane <=> Mitochondrial Inner Membrane
PS(20:4(8Z,11Z,14Z,17Z)/22:5(4Z,7Z,10Z,13Z,16Z)): Endoplasmic Reticulum Membrane => Mitochondrial Inner Membrane
PE(20:4(8Z,11Z,14Z,17Z)/22:5(4Z,7Z,10Z,13Z,16Z)): Endoplasmic Reticulum Membrane <=> Mitochondrial Inner Membrane
PS(20:4(8Z,11Z,14Z,17Z)/22:5(7Z,10Z,13Z,16Z,19Z)): Endoplasmic Reticulum Membrane => Mitochondrial Inner Membrane
PE(20:4(8Z,11Z,14Z,17Z)/22:5(7Z,10Z,13Z,16Z,19Z)): Endoplasmic Reticulum Membrane <=> Mitochondrial Inner Membrane
PS(20:4(8Z,11Z,14Z,17Z)/22:6(4Z,7Z,10Z,13Z,16Z,19Z)): Endoplasmic Reticulum Membrane => Mitochondrial Inner Membrane
PE(20:4(8Z,11Z,14Z,17Z)/22:6(4Z,7Z,10Z,13Z,16Z,19Z)): Endoplasmic Reticulum Membrane <=> Mitochondrial Inner Membrane
PS(20:4(8Z,11Z,14Z,17Z)/24:0): Endoplasmic Reticulum Membrane => Mitochondrial Inner Membrane
PE(20:4(8Z,11Z,14Z,17Z)/24:0): Endoplasmic Reticulum Membrane <=> Mitochondrial Inner Membrane
PS(20:4(8Z,11Z,14Z,17Z)/24:1(15Z)): Endoplasmic Reticulum Membrane => Mitochondrial Inner Membrane
PE(20:4(8Z,11Z,14Z,17Z)/24:1(15Z)): Endoplasmic Reticulum Membrane <=> Mitochondrial Inner Membrane
PS(20:5(5Z,8Z,11Z,14Z,17Z)/20:5(5Z,8Z,11Z,14Z,17Z)): Endoplasmic Reticulum Membrane => Mitochondrial Inner Membrane
PE(20:5(5Z,8Z,11Z,14Z,17Z)/20:5(5Z,8Z,11Z,14Z,17Z)): Endoplasmic Reticulum Membrane <=> Mitochondrial Inner Membrane
PS(20:5(5Z,8Z,11Z,14Z,17Z)/22:0): Endoplasmic Reticulum Membrane => Mitochondrial Inner Membrane
PE(20:5(5Z,8Z,11Z,14Z,17Z)/22:0): Endoplasmic Reticulum Membrane <=> Mitochondrial Inner Membrane
PS(20:5(5Z,8Z,11Z,14Z,17Z)/22:1(13Z)): Endoplasmic Reticulum Membrane => Mitochondrial Inner Membrane
PE(20:5(5Z,8Z,11Z,14Z,17Z)/22:1(13Z)): Endoplasmic Reticulum Membrane <=> Mitochondrial Inner Membrane
PS(20:5(5Z,8Z,11Z,14Z,17Z)/22:2(13Z,16Z)): Endoplasmic Reticulum Membrane => Mitochondrial Inner Membrane
PE(20:5(5Z,8Z,11Z,14Z,17Z)/22:2(13Z,16Z)): Endoplasmic Reticulum Membrane <=> Mitochondrial Inner Membrane
PS(20:5(5Z,8Z,11Z,14Z,17Z)/22:4(7Z,10Z,13Z,16Z)): Endoplasmic Reticulum Membrane => Mitochondrial Inner Membrane
PE(20:5(5Z,8Z,11Z,14Z,17Z)/22:4(7Z,10Z,13Z,16Z)): Endoplasmic Reticulum Membrane <=> Mitochondrial Inner Membrane
PS(20:5(5Z,8Z,11Z,14Z,17Z)/22:5(4Z,7Z,10Z,13Z,16Z)): Endoplasmic Reticulum Membrane => Mitochondrial Inner Membrane
PE(20:5(5Z,8Z,11Z,14Z,17Z)/22:5(4Z,7Z,10Z,13Z,16Z)): Endoplasmic Reticulum Membrane <=> Mitochondrial Inner Membrane
PS(20:5(5Z,8Z,11Z,14Z,17Z)/22:5(7Z,10Z,13Z,16Z,19Z)): Endoplasmic Reticulum Membrane => Mitochondrial Inner Membrane
PE(20:5(5Z,8Z,11Z,14Z,17Z)/22:5(7Z,10Z,13Z,16Z,19Z)): Endoplasmic Reticulum Membrane <=> Mitochondrial Inner Membrane
PS(20:5(5Z,8Z,11Z,14Z,17Z)/22:6(4Z,7Z,10Z,13Z,16Z,19Z)): Endoplasmic Reticulum Membrane => Mitochondrial Inner Membrane
PE(20:5(5Z,8Z,11Z,14Z,17Z)/22:6(4Z,7Z,10Z,13Z,16Z,19Z)): Endoplasmic Reticulum Membrane <=> Mitochondrial Inner Membrane
PS(20:5(5Z,8Z,11Z,14Z,17Z)/24:0): Endoplasmic Reticulum Membrane => Mitochondrial Inner Membrane
PE(20:5(5Z,8Z,11Z,14Z,17Z)/24:0): Endoplasmic Reticulum Membrane <=> Mitochondrial Inner Membrane
PS(20:5(5Z,8Z,11Z,14Z,17Z)/24:1(15Z)): Endoplasmic Reticulum Membrane => Mitochondrial Inner Membrane
PE(20:5(5Z,8Z,11Z,14Z,17Z)/24:1(15Z)): Endoplasmic Reticulum Membrane <=> Mitochondrial Inner Membrane
PS(22:0/22:0): Endoplasmic Reticulum Membrane => Mitochondrial Inner Membrane
PE(22:0/22:0): Endoplasmic Reticulum Membrane <=> Mitochondrial Inner Membrane
PS(22:0/22:1(13Z)): Endoplasmic Reticulum Membrane => Mitochondrial Inner Membrane
PE(22:0/22:1(13Z)): Endoplasmic Reticulum Membrane <=> Mitochondrial Inner Membrane
PS(22:0/22:2(13Z,16Z)): Endoplasmic Reticulum Membrane => Mitochondrial Inner Membrane
PE(22:0/22:2(13Z,16Z)): Endoplasmic Reticulum Membrane <=> Mitochondrial Inner Membrane
PS(22:0/22:4(7Z,10Z,13Z,16Z)): Endoplasmic Reticulum Membrane => Mitochondrial Inner Membrane
PE(22:0/22:4(7Z,10Z,13Z,16Z)): Endoplasmic Reticulum Membrane <=> Mitochondrial Inner Membrane
PS(22:0/22:5(4Z,7Z,10Z,13Z,16Z)): Endoplasmic Reticulum Membrane => Mitochondrial Inner Membrane
PE(22:0/22:5(4Z,7Z,10Z,13Z,16Z)): Endoplasmic Reticulum Membrane <=> Mitochondrial Inner Membrane
PS(22:0/22:5(7Z,10Z,13Z,16Z,19Z)): Endoplasmic Reticulum Membrane => Mitochondrial Inner Membrane
PE(22:0/22:5(7Z,10Z,13Z,16Z,19Z)): Endoplasmic Reticulum Membrane <=> Mitochondrial Inner Membrane
PS(22:0/22:6(4Z,7Z,10Z,13Z,16Z,19Z)): Endoplasmic Reticulum Membrane => Mitochondrial Inner Membrane
PE(22:0/22:6(4Z,7Z,10Z,13Z,16Z,19Z)): Endoplasmic Reticulum Membrane <=> Mitochondrial Inner Membrane
PS(22:0/24:0): Endoplasmic Reticulum Membrane => Mitochondrial Inner Membrane
PE(22:0/24:0): Endoplasmic Reticulum Membrane <=> Mitochondrial Inner Membrane
PS(22:0/24:1(15Z)): Endoplasmic Reticulum Membrane => Mitochondrial Inner Membrane
PE(22:0/24:1(15Z)): Endoplasmic Reticulum Membrane <=> Mitochondrial Inner Membrane
PS(22:1(13Z)/22:1(13Z)): Endoplasmic Reticulum Membrane => Mitochondrial Inner Membrane
PE(22:1(13Z)/22:1(13Z)): Endoplasmic Reticulum Membrane <=> Mitochondrial Inner Membrane
PS(22:1(13Z)/22:2(13Z,16Z)): Endoplasmic Reticulum Membrane => Mitochondrial Inner Membrane
PE(22:1(13Z)/22:2(13Z,16Z)): Endoplasmic Reticulum Membrane <=> Mitochondrial Inner Membrane
PS(22:1(13Z)/22:4(7Z,10Z,13Z,16Z)): Endoplasmic Reticulum Membrane => Mitochondrial Inner Membrane
PE(22:1(13Z)/22:4(7Z,10Z,13Z,16Z)): Endoplasmic Reticulum Membrane <=> Mitochondrial Inner Membrane
PS(22:1(13Z)/22:5(4Z,7Z,10Z,13Z,16Z)): Endoplasmic Reticulum Membrane => Mitochondrial Inner Membrane
PE(22:1(13Z)/22:5(4Z,7Z,10Z,13Z,16Z)): Endoplasmic Reticulum Membrane <=> Mitochondrial Inner Membrane
PS(22:1(13Z)/22:5(7Z,10Z,13Z,16Z,19Z)): Endoplasmic Reticulum Membrane => Mitochondrial Inner Membrane
PE(22:1(13Z)/22:5(7Z,10Z,13Z,16Z,19Z)): Endoplasmic Reticulum Membrane <=> Mitochondrial Inner Membrane
PS(22:1(13Z)/22:6(4Z,7Z,10Z,13Z,16Z,19Z)): Endoplasmic Reticulum Membrane => Mitochondrial Inner Membrane
PE(22:1(13Z)/22:6(4Z,7Z,10Z,13Z,16Z,19Z)): Endoplasmic Reticulum Membrane <=> Mitochondrial Inner Membrane
PS(22:1(13Z)/24:0): Endoplasmic Reticulum Membrane => Mitochondrial Inner Membrane
PE(22:1(13Z)/24:0): Endoplasmic Reticulum Membrane <=> Mitochondrial Inner Membrane
PS(22:1(13Z)/24:1(15Z)): Endoplasmic Reticulum Membrane => Mitochondrial Inner Membrane
PE(22:1(13Z)/24:1(15Z)): Endoplasmic Reticulum Membrane <=> Mitochondrial Inner Membrane
PS(22:2(13Z,16Z)/22:2(13Z,16Z)): Endoplasmic Reticulum Membrane => Mitochondrial Inner Membrane
PE(22:2(13Z,16Z)/22:2(13Z,16Z)): Endoplasmic Reticulum Membrane <=> Mitochondrial Inner Membrane
PS(22:2(13Z,16Z)/22:4(7Z,10Z,13Z,16Z)): Endoplasmic Reticulum Membrane => Mitochondrial Inner Membrane
PE(22:2(13Z,16Z)/22:4(7Z,10Z,13Z,16Z)): Endoplasmic Reticulum Membrane <=> Mitochondrial Inner Membrane